Pathway figure: P2X7 receptor inhibition ameliorates ubiquitin–proteasome system dysfunction associated with Alzheimer’s disease
Paper: P2X7 receptor inhibition ameliorates ubiquitin–proteasome system dysfunction associated with Alzheimer’s disease. Carolina Bianchi, et al. Alzheimers Res Ther. 2023;15:105. PMC10245610, F5
Candidate Homo sapiens genes, from OCR of the figure and alias matching: P2RX7, ATP8A2, PIK3CA, PIK3CB, PIK3CD, PIK3CG, PIK3R3, PIK3R4, PIK3R5, PIK3R6, PIK3R1, PIK3R2, GSK3A, GSK3B, GABPA, NFE2L2, AKT1, AKT2, AKT3

Caption: Schematic representation of the P2X7R’s signaling pathway through which it regulates UPS activity
